Research progress of periostin and osteoporosis
Research progress of periostin and osteoporosis. Chuyue Yuan, et al. Front Endocrinol (Lausanne). 2024;15(NA). PMC10938139, F2

Schemata of the classical Wnt signaling pathway, PI3K-Akt-GSK3β-β-catenin signaling pathway

Candidate Homo sapiens genes, from OCR of the figure and alias matching: APC, CTNNB1, LEF1
